CISH: pathway-derived functional interactions
Reactome functional interaction network. Organism: Homo sapiens.

CISH inhibits (-) [inhibition, same complex, same reaction] JAK1.
CISH inhibits (-) [inhibition, same complex, shared input] JAK2.
CISH inhibits (-) [inhibition] IL2, IL2RA.
CISH is acted on by [catalysis] COPS2, COPS3, COPS4, COPS5, COPS6, COPS7A, COPS7B, COPS8, GPS1.
CISH is acted on by [expression control] STAT1.
CISH is functionally linked, without direction, to [same complex, same reaction] IL2RB, LCK.
CISH is functionally linked, without direction, to [same complex, shared input] CAND1, CCDC22, COMMD1, DCUN1D1, GH1, GH2, GHR, NEDD8, UBE2F.
CISH is functionally linked, without direction, to [same complex] CUL5, ELOB, ELOC, RNF7.
CISH is functionally linked, without direction, to [same reaction] IL2RG, JAK3, SOCS1, SOCS3.